Organism: Homo sapiens
EC: 3.6.5.2
Location: Cytoplasm; perinuclear region
General function: Involved in calcium ion binding
Specific function: Binds predominantly GDP, and also GTP
Domains: Ras (PF00071)

## Associated metabolites
Guanosine triphosphate

## Gene Ontology
Function: gtp binding; guanyl ribonucleotide binding; guanyl nucleotide binding; purine nucleotide binding; ion binding; cation binding; metal ion binding; binding; nucleotide binding; calcium ion binding
Process: protein transport; small gtpase mediated signal transduction; intracellular signal transduction; transport; establishment of localization; biological regulation; regulation of biological process; regulation of cellular process; signal transduction

## References
PMID 14702039, PMID 15489334, PMID 15164053, PMID 16094384, PMID 16174859, PMID 17448446, PMID 16015647

Protein: Ras and EF-hand domain-containing protein (gene RASEF, UniProt Q8IZ41, HMDBP08523, locus 9q21.32); also called Ras-related protein Rab-45